ROS/JNK/C-Jun Pathway is Involved in Chaetocin Induced Colorectal Cancer Cells Apoptosis and Macrophage Phagocytosis Enhancement
ROS/JNK/C-Jun Pathway is Involved in Chaetocin Induced Colorectal Cancer Cells Apoptosis and Macrophage Phagocytosis Enhancement. Huihui Wang, et al. Front Pharmacol. 2021;12:729367. PMC8578663, F9

Schematic representation of the mechanism of the action of chaetocin in CRC cells.
